Reaction: beta-amyrin (MNXM1077) + 3 Reduced flavin (MNXM728242) + 3 O2 (MNXM735438) = oleanolate (MNXM20060) + 3 Flavin (MNXM729101) + 4 H2O (WATER)
Not balanced or not checked.
Compounds:
- beta-amyrin (MNXM1077; chebi:10352), C30H50O, charge 0, SMILES CC1(C)CC[C@]2(C)CC[C@]3(C)C(=CC[C@@H]4[C@@]5(C)CC[C@H](O)C(C)(C)[C@@H]5CC[C@]43C)[C@@H]2C1
- Reduced flavin (MNXM728242; seedM:cpd21035), C12H11N4O2*, charge 0, SMILES [*]N1C2=CC(C)=C(C)C=C2NC2C(=O)NC(=O)N=C21
- O2 (MNXM735438; chebi:15379), O2, charge 0, SMILES O=O
- oleanolate (MNXM20060; chebi:82828), C30H47O3, charge -1, SMILES CC1(C)CC[C@]2(C(=O)[O-])CC[C@]3(C)C(=CC[C@@H]4[C@@]5(C)CC[C@H](O)C(C)(C)[C@@H]5CC[C@]43C)[C@@H]2C1
- Flavin (MNXM729101; seedM:cpd11630), C12H9N4O2*, charge 0, SMILES [*]N1C2=CC(C)=C(C)C=C2N=C2C(=O)NC(=O)N=C21
- H2O (WATER; mnx:WATER), H2O, charge 0, SMILES [H]O[H]

The same reaction in each source database:
- ModelSEED: 3 O2 + beta-Amyrin + 3 Reduced flavin = 4 H2O + 4 H+ + 3 Flavin + Caryophyllin

Names: beta-amyrin 28-monooxygenase
EC numbers: 1.14.14.126 (beta-amyrin 28-monooxygenase)
Source identifiers: ModelSEED rxn41235
MetaNetX MNXR183927
